MED1: innate immunity interactions
Curated in InnateDB. Organism: Homo sapiens.

- VDR physically associates with MED1 (physical association). pull down, PMID 12796488
- VDR physically associates with MED1 (physical association). pull down, PMID 9653119; pull down, PMID 12089346
- VDR physically associates with MED1 (physical association). two hybrid, osteoblast, osteoblast, PMID 12796488